Organism: Escherichia coli
Category: Metabolite Pathway / Metabolic

Summary:
Glycerol metabolism starts with glycerol is introduced into the cytoplasm through a glycerol channel GlpF Glycerol is then phosphorylated through an ATP mediated glycerol kinase resulting in a Glycerol 3-phosphate. This compound can also be obtained through sn-glycero-3-phosphocholine reacting with water through a glycerophosphoryl diester phosphodiesterase producing a benzyl alcohol, a hydrogen ion and a glycerol 3-phosphate or the campound can be introduced into the cytoplasm through a glycerol-3-phosphate:phosphate antiporter. Glycerol 3-phosphate is then metabolized into a dihydroxyacetone phosphate in both aerobic or anaerobic conditions. In anaerobic conditions the metabolism is done through the reaction of glycerol 3-phosphate with a menaquinone mediated by a glycerol-3-phosphate dehydrogenase protein complex. In aerobic conditions, the metabolism is done through the reaction of glycerol 3-phosphate with ubiquinone mediated by a glycerol-3-phosphate dehydrogenase [NAD(P]+]. Dihydroxyacetone phosphate is then introduced into the fructose metabolism by turning a dihydroxyacetone into an isomer through a triosephosphate isomerase resulting in a D-glyceraldehyde 3-phosphate which in turn reacts with a phosphate through a NAD dependent Glyceraldehyde 3-phosphate dehydrogenase resulting in a glyceric acid 1,3-biphosphate. This compound is desphosphorylated by a phosphoglycerate kinase resulting in a 3-phosphoglyceric acid.This compound in turn can either react with a 2,3-bisphosphoglycerate-independent phosphoglycerate mutase or a 2,3-bisphosphoglycerate-independent phosphoglycerate mutase resulting in a 2-phospho-D-glyceric acid. This compound interacts with an enolase resulting in a phosphoenolpyruvic acid and water. Phosphoenolpyruvic acid can react either through a AMP driven phosphoenoylpyruvate synthase or a ADP driven pyruvate kinase protein complex resulting in a pyruvic acid. Pyruvic acid reacts with CoA through a NAD driven pyruvate dehydrogenase complex resulting in a carbon dioxide and a Acetyl-CoA which gets incorporated into the TCA cycle pathway.

Reactions:
1. Transport: Glycerol [Periplasmic Space] => Glycerol [Cytosol]; transporter: glycerol channel GlpF (glpF)
2. Glycerol + Adenosine triphosphate => Adenosine diphosphate + Hydrogen Ion + Glycerol 3-phosphate; enzyme: glycerol kinase (glpK); EC 2.7.1.30
3. Transport: Phosphate [Cytosol] + Glycerol 3-phosphate [Periplasmic Space] => Phosphate [Periplasmic Space] + Glycerol 3-phosphate [Cytosol]; transporter: Glycerol-3-phosphate transporter (glpT)
4. Glycerol 3-phosphate + Ubiquinone-1 => Dihydroxyacetone phosphate + Ubiquinol-1; enzyme: glycerol-3-phosphate dehydrogenase (aerobic) (gpsA); EC 1.1.1.94
5. menaquinone-8 + Glycerol 3-phosphate => Dihydroxyacetone phosphate + Menaquinol 8; enzyme: glycerol-3-phosphate dehydrogenase (anaerobic) (glpA, glpB, glpC); EC 1.1.5.3
6. Water + sn-glycero-3-phosphocholine => Benzyl alcohol + Hydrogen Ion + Glycerol 3-phosphate; enzyme: glycerophosphoryl diester phosphodiesterase, periplasmic (glpQ), Glycerophosphoryl diester phosphodiesterase_ (ugpQ)
7. β-D-Glucose [Periplasmic Space] + HPr - phosphorylated [Cytosol] => β-D-Glucose 6-phosphate [Cytosol] + HPr [Cytosol]; enzyme: glucose PTS permease (ptsG, crr) in Inner Membrane; EC 2.7.1.69
8. β-D-Glucose 6-phosphate => Fructose 6-phosphate; enzyme: phosphoglucose isomerase (pgi); EC 5.3.1.9
9. Fructose 6-phosphate + Phosphate => Water + Fructose 1,6-bisphosphate; enzyme: fructose-1,6-bisphosphatase (yggF), Fructose-1,6-bisphosphatase 1 (fbp), Phosphatase ybhA (ybhA); EC 3.1.3.11
10. Fructose 1,6-bisphosphate <=> Dihydroxyacetone phosphate + D-Glyceraldehyde 3-phosphate; enzyme: fructose bisphosphate aldolase (fbaA, fbaB); EC 4.1.2.13
11. D-Glyceraldehyde 3-phosphate <=> Dihydroxyacetone phosphate; enzyme: triosephosphate isomerase (tpiA); EC 5.3.1.1
12. D-Glyceraldehyde 3-phosphate + NAD + Phosphate => NADH + Hydrogen Ion + Glyceric acid 1,3-biphosphate; enzyme: Glyceraldehyde 3-phosphate dehydrogenase (gapA); EC 1.2.1.12
13. Adenosine diphosphate + Glyceric acid 1,3-biphosphate => 3-Phosphoglyceric acid + Adenosine triphosphate; enzyme: Phosphoglycerate kinase (pgk); EC 2.7.2.3
14. 3-Phosphoglyceric acid => 2-Phospho-D-glyceric acid; enzyme: phosphoglycerate mutase (gpmA)
15. 2-Phospho-D-glyceric acid => Water + Phosphoenolpyruvic acid; enzyme: enolase (eno); EC 4.2.1.11
16. 2 Hydrogen Ion + Adenosine monophosphate + Phosphoenolpyruvic acid + Phosphate => Water + Pyruvic acid + Adenosine triphosphate; enzyme: phosphoenolpyruvate synthetase (ppsA); EC 2.7.9.2
17. Coenzyme A + Pyruvic acid + NAD => NADH + Carbon dioxide + Acetyl-CoA; enzyme: Pyruvate dehydrogenase complex; EC 1.2.4.1
18. Adenosine diphosphate + Hydrogen Ion + Phosphoenolpyruvic acid => Pyruvic acid + Adenosine triphosphate; enzyme: pyruvate kinase (pykA, pykF); EC 2.7.1.40
19. 3-Phosphoglyceric acid => 2-Phospho-D-glyceric acid; enzyme: 2,3-bisphosphoglycerate-independent phosphoglycerate mutase (gpmM)
20. Fructose 6-phosphate + Adenosine triphosphate => Adenosine diphosphate + Hydrogen Ion + Fructose 1,6-bisphosphate; enzyme: 6-phosphofructokinase-1 (pfkB, pfkA)

Linked pathways:
TCA Cycle (SMP0000802) via Acetyl-CoA

Proteins:
Anaerobic glycerol-3-phosphate dehydrogenase subunit B (glpB, P13033); Glucose-specific phosphotransferase enzyme IIA component (crr, P69783); Pyruvate kinase I (pykF, P0AD61); PTS system glucose-specific EIICB component (ptsG, P69786); Glyceraldehyde-3-phosphate dehydrogenase A (gapA, P0A9B2); Anaerobic glycerol-3-phosphate dehydrogenase subunit C (glpC, P0A996); Fructose-1,6-bisphosphatase class 1 (fbp, P0A993); Fructose-bisphosphate aldolase class 1 (fbaB, P0A991); Anaerobic glycerol-3-phosphate dehydrogenase subunit A (glpA, P0A9C0); Glycerol-3-phosphate dehydrogenase [NAD(P)+] (gpsA, P0A6S7); Enolase (eno, P0A6P9); Uncharacterized protein yggF (yggF, P21437); Glycerol uptake facilitator protein (glpF, P0AER0); Glucose-6-phosphate isomerase (pgi, P0A6T1); Phosphocarrier protein HPr (ptsH, P0AA04); Pyruvate kinase II (pykA, P21599); Fructose-bisphosphate aldolase class 2 (fbaA, P0AB71); Phosphoglycerate kinase (pgk, P0A799); Triosephosphate isomerase (tpiA, P0A858); Glycerophosphoryl diester phosphodiesterase (glpQ, P09394); 2,3-bisphosphoglycerate-dependent phosphoglycerate mutase (gpmA, P62707); 2,3-bisphosphoglycerate-independent phosphoglycerate mutase (gpmM, P37689); 6-phosphofructokinase II (pfkB, P06999); 6-phosphofructokinase I (pfkA, P0A796); Glycerol kinase (glpK, P0A6F3); Glycerol-3-phosphate transporter (glpT, P08194); Phosphatase ybhA (ybhA, P21829); Phosphoenolpyruvate synthase (ppsA, P23538); Glycerophosphoryl diester phosphodiesterase_ (ugpQ, P10908)

Metabolites:
2-Phospho-D-glyceric acid; 3-Phosphoglyceric acid; Acetyl-CoA; Adenosine diphosphate; Adenosine monophosphate; Adenosine triphosphate; Benzyl alcohol; Carbon dioxide; Coenzyme A; D-Glyceraldehyde 3-phosphate; Dihydroxyacetone phosphate; Fructose 1,6-bisphosphate; Fructose 6-phosphate; Glyceric acid 1,3-biphosphate; Glycerol; Glycerol 3-phosphate; Hydrogen Ion; Menaquinol 8; NAD; NADH; Phosphate; Phosphoenolpyruvic acid; Pyruvic acid; Ubiquinol-1; Ubiquinone-1; Water; menaquinone-8; sn-glycero-3-phosphocholine; β-D-Glucose; β-D-Glucose 6-phosphate

References:
PMID 3522583, PMID 8436953, PMID 9162046, PMID 3286606, PMID 12893936, PMID 340460, PMID 1851953, PMID 14511906, PMID 2549364, PMID 1593646, PMID 6235149, PMID 6310120, PMID 9097039, PMID 1862091, PMID 2990926, PMID 2546007, PMID 9278503

Pathway: Glycerol Metabolism II (SMP0000932, PW000915)